Glycolysis in Streptococcus pyogenes serotype M28 (strain MGAS6180)

Class: Carbohydrate degradation

Sub-pathway: D-glyceraldehyde 3-phosphate and glycerone phosphate from D-glucose
Step 2 of 4: Glucose-6-phosphate isomerase, gene pgi (M28_Spy0183), UniProt Q48VF9, EC 5.3.1.9
  alpha-D-glucose 6-phosphate = beta-D-fructose 6-phosphate [RHEA:11816]
  Location: Cytoplasm
  Function: Catalyzes the reversible isomerization of glucose-6-phosphate to fructose-6-phosphate.
  Evidence for the pathway: by sequence model
Step 3 of 4: ATP-dependent 6-phosphofructokinase, gene pfkA (M28_Spy0961), UniProt Q48T86, EC 2.7.1.11
  beta-D-fructose 6-phosphate + ATP = beta-D-fructose 1,6-bisphosphate + ADP + H(+) [RHEA:16109]
  Cofactors: Mg(2+)
  Regulation: Allosterically activated by ADP and other diphosphonucleosides, and allosterically inhibited by phosphoenolpyruvate.
  Location: Cytoplasm
  Evidence for the pathway: by sequence model

Sub-pathway: D-glyceraldehyde 3-phosphate from glycerone phosphate
Step 1 of 1: Triosephosphate isomerase, gene tpiA (M28_Spy0488), UniProt Q48UK4, EC 5.3.1.1
  D-glyceraldehyde 3-phosphate = dihydroxyacetone phosphate [RHEA:18585]
  Location: Cytoplasm
  Evidence for the pathway: by sequence model

Sub-pathway: pyruvate from D-glyceraldehyde 3-phosphate
Step 2 of 5: Phosphoglycerate kinase, gene pgk (M28_Spy1591), UniProt Q48RF9, EC 2.7.2.3
  (2R)-3-phosphoglycerate + ATP = (2R)-3-phospho-glyceroyl phosphate + ADP [RHEA:14801]
  Location: Cytoplasm
  Evidence for the pathway: by sequence model
Step 3 of 5: 2,3-bisphosphoglycerate-dependent phosphoglycerate mutase, gene gpmA (M28_Spy1158), UniProt Q48SP2, EC 5.4.2.11
  (2R)-2-phosphoglycerate = (2R)-3-phosphoglycerate [RHEA:15901]
  Function: Catalyzes the interconversion of 2-phosphoglycerate and 3-phosphoglycerate.
  Evidence for the pathway: by sequence model
Step 4 of 5: Enolase, gene eno (M28_Spy0535), UniProt Q48UF7, EC 4.2.1.11
  (2R)-2-phosphoglycerate = phosphoenolpyruvate + H2O [RHEA:10164]
  Cofactors: Mg(2+)
  Location: Cytoplasm. Secreted. Cell surface
  Function: Catalyzes the reversible conversion of 2-phosphoglycerate (2-PG) into phosphoenolpyruvate (PEP). It is essential for the degradation of carbohydrates via glycolysis.
  Evidence for the pathway: by sequence model
